A biochemical reaction

Equation:
Threonate + NAD+ <=> 3-Dehydro-L-threonate + NADH + H+

Compounds:
- NAD+ (C00003, C21H28N7O14P2)
- NADH (C00004, C21H29N7O14P2)
- H+ (C00080, H)
- Threonate (C01620, C4H8O5)
- 3-Dehydro-L-threonate (C03064, C4H6O5)

Substrate-product pairs:
- NAD+ / NADH (RC00001)
- Threonate / 3-Dehydro-L-threonate (RC00089)

Pathways:
- Ascorbate and aldarate metabolism (map00053)
- Metabolic pathways (map01100)

Name of this reaction: L-threonate:NAD+ 3-oxidoreductase
KEGG reaction R03733

Enzymes:
- L-threonate 3-dehydrogenase (EC 1.1.1.129)

Cross-references:
- RHEA: 23379
